Regulon: Bphy_2245 regulon
Species: Burkholderia phymatum STM815
Database: RegPrecise 3
Biological process: Sugar utilization
Regulator family: LacI
Regulator locus tag: Bphy_2245
Regulog: Bphy_2245 - Burkholderia
Regulator type: Transcription factor
Regulation mode: repressor
Size: 6 genes in 1 operons
Method: comparative genomics reconstruction; positions are relative to the first gene's start codon

Regulated operons:
Operon Bphy_2245-Bphy_2244-Bphy_2243-Bphy_2242-Bphy_2241-Bphy_2240
  Site: GAATGTAATCGATTACATTT at -107 (score 7.4)
  Bphy_2245: Predicted sugar utilization transcriptional regulator, LacI family
  Bphy_2244: Monosaccharide ABC transporter, permease protein
  Bphy_2243: Monosaccharide ABC transporter, ATP-binding protein
  Bphy_2242: Monosaccharide ABC transporter, substrate-binding protein
  Bphy_2241: Predicted sugar isomerase
  Bphy_2240: Predicted sugar oxidoreductase
